Organism: Homo sapiens
Category: Drug Action

Compounds and other labels in the diagram:
Isometheptene

Pathway: Isometheptene Drug Metabolism Action Pathway (PW145747)